Cytochrome P450 98A3 (CYP98A3, UniProt O22203)

Organism: Arabidopsis thaliana
Cofactors: Heme
EC: 1.14.13.36;1.14.14.96

Function:
Cytochrome P450 which catalyzes 3'-hydroxylation of p-coumaric esters of shikimic/quinic acids to form lignin monomers. Can use p-coumarate, p-coumaraldehyde, p-coumaroyl methyl ester, 5-O-(4-coumaroyl) D-quinate and 5-O-(4-coumaroyl) shikimate as substrates, but not p-coumaryl alcohol, p-coumaroyl CoA, 1-O-p-coumaroyl-beta-D-glucose, p-hydroxy-cinnamyl alcohol, cinnamate, caffeate or ferulate. Has a weak activity on tri(p-coumaroyl)spermidine, but none on triferuloylspermidine. Hydroxylates preferentially the 5-O-isomer, but can also convert the 4-O- and 3-O-isomers with a lower efficiency. Involved in the biosynthesis of the coumarins scopoletin and scopolin. Essential for the biosynthesis of lignin.

Reactions catalysed:
3-O-p-Coumaroylquinic acid + Oxygen + NADPH + Hydrogen Ion => Chlorogenic acid + NADP + Water
4-Coumaroylshikimic acid + Oxygen + NADPH + Hydrogen Ion => Dattelic acid + NADP + Water
4-Coumaroylshikimic acid + [Reduced NADPH---hemoprotein reductase] + Oxygen => Dattelic acid + [Oxidized NADPH---hemoprotein reductase] + Water
p-Coumaroyl quinic acid + [Reduced NADPH---hemoprotein reductase] + Oxygen => Chlorogenic acid + [Oxidized NADPH---hemoprotein reductase] + Water
4-Coumaroylshikimic acid + [Reduced NADPH---hemoprotein reductase] + Oxygen => 5-O-Caffeoylshikimic acid + [Oxidized NADPH---hemoprotein reductase] + Water